Pathway: iron-sulfur cluster biosynthesis
Organism: Salmonella heidelberg (strain SL476)

Class: Cofactor biosynthesis

Member: Cysteine desulfurase IscS, gene iscS (SeHA_C2805), UniProt B4TDB6, EC 2.8.1.7
  (sulfur carrier)-H + L-cysteine = (sulfur carrier)-SH + L-alanine [RHEA:43892]
  Cofactors: pyridoxal 5'-phosphate
  Location: Cytoplasm
  Function: Master enzyme that delivers sulfur to a number of partners involved in Fe-S cluster assembly, tRNA modification or cofactor biosynthesis. Catalyzes the removal of elemental sulfur and selenium atoms from cysteine and selenocysteine to produce alanine. Functions as a sulfur delivery protein for Fe-S cluster synthesis onto IscU, an Fe-S scaffold assembly protein, as well as other S acceptor proteins. Also functions as a selenium delivery protein in the pathway for the biosynthesis of selenophosphate.
  Evidence for the pathway: by sequence model
Member: Cysteine desulfuration protein SufE, gene sufE (SeHA_C1506), UniProt B4TGL0
  Location: Cytoplasm
  Function: Participates in cysteine desulfuration mediated by SufS. Cysteine desulfuration mobilizes sulfur from L-cysteine to yield L-alanine and constitutes an essential step in sulfur metabolism for biosynthesis of a variety of sulfur-containing biomolecules. Functions as a sulfur acceptor for SufS, by mediating the direct transfer of the sulfur atom from the S-sulfanylcysteine of SufS, an intermediate product of cysteine desulfuration process.
  Evidence for the pathway: by sequence model
Member: Cysteine desulfurase, gene sufS (SeHA_C1505), UniProt B4TGK9, EC 2.8.1.7, 4.4.1.16
  (sulfur carrier)-H + L-cysteine = (sulfur carrier)-SH + L-alanine [RHEA:43892]
  L-selenocysteine + AH2 = hydrogenselenide + L-alanine + A + H(+) [RHEA:11632]
  Cofactors: pyridoxal 5'-phosphate
  Location: Cytoplasm
  Function: Cysteine desulfurases mobilize the sulfur from L-cysteine to yield L-alanine, an essential step in sulfur metabolism for biosynthesis of a variety of sulfur-containing biomolecules. Component of the suf operon, which is activated and required under specific conditions such as oxidative stress and iron limitation. Acts as a potent selenocysteine lyase in vitro, that mobilizes selenium from L-selenocysteine. Selenocysteine lyase activity is however unsure in vivo.
  Evidence for the pathway: by sequence model
